COL10A1: pathway-derived functional interactions
Reactome functional interaction network. Organism: Homo sapiens.

COL10A1 acts on [catalysis, same complex] FYN.
COL10A1 is acted on by [catalysis, same complex, shared input] P4HB, PTK2, PTK2B.
COL10A1 is acted on by [catalysis] CRTAP, P3H1, P4HA1, P4HA2, P4HA3, PPIB.
COL10A1 is functionally linked, without direction, to [same complex, shared input] ACTB, ACTBL2, ACTG1, ACTN1, ACTN2, ACTN4, CAV1, DMBT1, FLNA, FLNB, ITGA1, ITGA10, ITGA11, ITGA2, ITGA2B, ITGA3, ITGA4, ITGA5, ITGA6, ITGA7, ITGA8, ITGA9, ITGAD, ITGAE, ITGAL, ITGAM, ITGAV, ITGAX, ITGB1, ITGB2, ITGB4, ITGB5, ITGB6, ITGB7, ITGB8, ITGBL1, SERPINH1, VCL.
COL10A1 is functionally linked, without direction, to [same complex] FN1, LAMA1, LAMA2, LAMA3, LAMA4, LAMA5, LAMB1, LAMB2, LAMB3, LAMB4, LAMC1, LAMC2, LAMC3, NTN4.
COL10A1 is functionally linked, without direction, to [shared input] LIMS1, PARVA, PARVB.